Pathway figure: M6A in osteoporosis, arthritis and osteosarcoma (Review)
Paper: Role of m6A in osteoporosis, arthritis and osteosarcoma (Review). Yibo Hu, et al. Exp Ther Med. 2021 Sep;22(3):926. PMC8281110, F3
Possible Homo sapiens genes, matched automatically to the figure's text: TRAF6, METTL3, FTO, MYD88, GDF11, CEBPA, MSC, MGA

Caption: Schematic model of m6A in regulating osteoporosis. (A) METTL3 knockout decreases the translation efficiency of BM. BMMSCs lineage allocator Pth1r and disrupts PTH-induced osteogenic and adipogenic responses. (B) METTL3 positively regulates the expression of MYD88 by facilitating the modification of m6A methylation to MYD88-RNA and subsequently induces the activation of NF-κB to suppress osteogenic progression. (C) METTL3 deficiency results in decreased expression levels of RUNX2, Osterix, Ocn, VEGFA, BGLAP, and ALP, and suppresses the PI3K-Akt signalling pathway. METTL3 silencing also decreases RUNX2 mRNA levels through the suppression of the m6A of precursor (pre-)miR-320, which targets RUNX2. (D) METTL3 knockdown causes the retention of TRAF6 mRNA in the nucleus, which results in the inactivation of RANKL-induced signalling pathways, suppression of osteoclast-specific gene expression and inhibition of osteoclast formation and function. METTL3 knockdown upregulates Atp6v0d2 mRNA expression and stability and leads to the formation of large, multinucleated osteoclasts. (E) GDF11 upregulates C/EBPα to promote the expression of FTO during osteoporosis. Increased FTO levels results in the demethylation of Pparg mRNA and leads to an increase in Pparg mRNA levels, which affect the differentiation of BMMSCs (). Disruption of FTO leads to changes in the transcripts of Hspa1a and other genes in the DNA repair pathway in osteoblasts. (F) FTO-deficiency-mediated downregulation of Hspa1a in osteoblasts activates the NF-κB signalling pathway and results in the increased susceptibility of osteoblasts genotoxic agents and increased rates of apoptosis. (G) miR-149-3p represses the expression of FTO genes by binding to the 3'-UTR of the FTO mRNA to decrease the adipogenic differentiation potential of BMMSCs and increase osteogenic differentiation potential. m6A, RNA N6-methyladenine; METTL, methyltransferase-like; BMMSCs, bone marrow mesenchymal stem cells; NF, nuclear factor; Runx2, runt-related transcription factor 2; VEGF, vascular endothelial factor; ALP, alkaline phosphatase; miR, microRNA; FTO, fat-mass and obesity-associated protein; UTR, untranslated region.
